# CMPD-1
Type: synthetic organic

Targets:
- GnRH1 receptor [GNRHR] (allosteric modulator, negative; pIC50 7.8; human; PMID 17176055)
- GnRH1 receptor [GNRHR] (antagonist; pKi 8.2; human; PMID 12606616)